PKN1: pathway-derived functional interactions
Reactome functional interaction network. Organism: Homo sapiens.

- PKN1 acts on [activation, catalysis] PPP1R14A.
- PKN1 acts on [activation, same complex, shared input] AR, NCOA2.
- PKN1 acts on [activation] MAP2K3, MAP2K6, MAP3K20.
- PKN1 acts on [catalysis] ADAM17, GRIN1, GRIN2A, GRIN2B, GRIN2C, GRIN2D, GRIN3A.
- PKN1 is acted on by [activation, same complex, same reaction, shared input] RHOA.
- PKN1 is acted on by [activation] ARHGAP5.
- PKN1 is acted on by [catalysis] CHRM1, CHRM2, CHRM3, CHRM4, CHRM5.
- PKN1 is acted on by [expression control] JUND, MYC, SPI1.
- PKN1 is functionally linked, without direction, to [same complex, shared input] CDC25C, CDK4, H3-3A, H3C1, H3C15, H4C1, KDM1A, KDM4C, PDPK1, PPP1CA, PRKAG1, PRKAR2A, PRKAR2B, PRKCE, RAC1, RHOB, RHOC.
- PKN1 is functionally linked, without direction, to [same reaction] MAPK3.